SMARCC1: innate immunity interactions
Curated in InnateDB. Organism: Homo sapiens.

AKT1 interacts with SMARCC1 (physical association). coimmunoprecipitation, epithelial cell, cervical cancer cell line, PMID 16568092; pull down, PMID 16568092; affinity chromatography technology, PMID 16568092
Complex of 4 interactors (physical association). anti bait coimmunoprecipitation, T cell, T-lymphocyte cell line, PMID 20506188
Phosphorylation of SMARCC1 by AKT1 (phosphorylation reaction; AKT1 as enzyme, SMARCC1 as enzyme target). protein kinase assay, PMID 16568092
RNF2 interacts with SMARCC1 (physical association). anti bait coimmunoprecipitation, epithelial cell, prostate gland, PMID 24457600; affinity chromatography technology, PMID 24457600
SMARCB1 interacts with SMARCC1 (physical association). anti tag coimmunoprecipitation, epithelial cell, cervical cancer cell line, PMID 16568092; pull down, PMID 16568092; affinity chromatography technology, PMID 18809673; affinity chromatography technology, PMID 16568092; affinity chromatography technology, PMID 19650111; affinity chromatography technology, PMID 9584200; affinity chromatography technology, PMID 15150092; affinity chromatography technology, PMID 21520050
SMARCC1 interacts with ELAVL1 (physical association; SMARCC1 rna). anti bait coimmunoprecipitation, epithelial cell, cervical cancer cell line, PMID 19322201